OptFlux repository model iJK849: arginine and proline metabolism, amino acid degradation
Organism: an organism that the file does not name
2 reactions.

1. spermine/spermidine synthase (SPE)
   adsmeth + put → met5thad + sper  (cytosol)

2. SPRN
   adsmeth + sper → met5thad + sprn  (cytosol)